CueR - Enterobacteriales
Enterobacteriales, RegPrecise 3

Biological process: Copper resistance
Effector: Copper ion, (Cu+)
Regulator family: MerR
Regulator type: Transcription factor
Regulation mode: activator (repressor)
Genomes: Salmonella typhimurium LT2 (3 genes); Yersinia pestis KIM (3 genes); Erwinia carotovora subsp. atroseptica SCRI1043 (2 genes); Photorhabdus luminescens subsp. laumondii TTO1 (2 genes); Klebsiella pneumoniae subsp. pneumoniae MGH 78578 (3 genes); Citrobacter koseri ATCC BAA-895 (2 genes); Serratia proteamaculans 568 (3 genes); Enterobacter sp. 638 (2 genes); Edwardsiella tarda EIB202 (2 genes); Escherichia coli str. K-12 substr. MG1655 (2 genes); Proteus mirabilis HI4320 (3 genes); Erwinia amylovora ATCC 49946 (3 genes)
Most common sites: ACCTTCCCCTTGCTGGAAGGT, ACCTTAACCTTGCTGGAAGGT, ACCTTCCAGCAAGGTTAAGGT, ACCTTCCAGCAAGGGGAAGGT, ACCTTCCCGTTAGGGCAGGGT, ACCTTCACCTTGCTGGAAGGT

Regulated gene orthologs, most conserved first:
- copA (Copper-translocating P-type ATPase (EC 3.6.3.4)): 12 of 12 genomes (STM0498, y1093, ECA1193, plu3824, KPN_00464, CKO_02665, Spro_1150, Ent638_0962, ETAE_1039, b0484, PMI2173, EAM_1044)
- cueR (Copper-responsive transcriptional regulator, MerR family): 10 of 12 genomes (STM0499, y1094, ECA1194, plu3823, KPN_00465, Spro_1151, Ent638_0963, ETAE_1040, PMI2172, EAM_1045)
- cueO (Multicopper oxidase): 8 of 12 genomes (STM0168, y0777, KPN_00131, CKO_03244, Spro_3999, b0123, PMI0159, EAM_0777)
